L-isoleucine biosynthesis in Clostridioides difficile (strain 630) (Peptoclostridium difficile)

Class: Amino-acid biosynthesis

Sub-pathway: L-isoleucine from 2-oxobutanoate
Step 2 of 4: Ketol-acid reductoisomerase (NADP(+)), gene ilvC (CD630_15650), UniProt Q18C83, EC 1.1.1.86
  (2R)-2,3-dihydroxy-3-methylbutanoate + NADP(+) = (2S)-2-acetolactate + NADPH + H(+) [RHEA:22068]
  (2R,3R)-2,3-dihydroxy-3-methylpentanoate + NADP(+) = (S)-2-ethyl-2-hydroxy-3-oxobutanoate + NADPH + H(+) [RHEA:13493]
  Cofactors: Mg(2+)
  Evidence for the pathway: by sequence model
